Benzoate degradation in Escherichia coli O157:H7 str. TW14359
Subsystem of iECSP_1301, a genome-scale metabolic model of Escherichia coli O157:H7 str. TW14359. It holds 1 reaction and 1 gene.

- CoA + 3-Oxoadipyl-CoA => Acetyl-CoA + Succinyl-CoA in the cytosol. 3-oxoadipyl-CoA thiolase (EC 2.3.1.16, 2.3.1.174), encoded by yqeF. Rhea 19482, 19483; KEGG R00829; MetaNetX MNXR94967.